MNXR192734: reaction in the MetaNetX namespace

Reaction: 3 Reduced acceptor (MNXM1102419) + protoporphyrin IX (MNXM1364476) = protoporphyrinogen IX (MNXM351) + 3 Acceptor (MNXM8975)
Not balanced or not checked.
EC numbers: 1.3.99.-

The same reaction in each source database:
- KEGG R12605: Protoporphyrinogen IX + 3 Acceptor <=> Protoporphyrin + 3 Reduced acceptor
